Candidate Homo sapiens genes, from OCR of the figure and alias matching: CHAD, VWF, CD44, CD36, CD47
Candidate Mus musculus genes, from OCR of the figure and alias matching: Chad, Vwf, Bsp, Cd44, Cd36, Cd47

Caption: KEGG annotation pathway map of the downregulated ECM–receptor interaction signaling pathway. Blue background boxes indicate proteins encoded by background genes in the chicken transcriptome data. White background boxes indicate proteins encode by genes from non-chicken species. Boxes with red borders represent the protein products of upregulated differentially expressed genes. Boxes with green borders represent the protein products of downregulated differentially expressed genes.
Paper: Transcriptome analysis identifies signaling pathways related to meat quality in broiler chickens – the extracellular matrix (ECM) receptor interaction signaling pathway. Jishuang San, et al. Poult Sci. 2021 Jun;100(6):101135. PMC8105667, F5
Pathway figure: Transcriptome analysis identifies signaling pathways related to meat quality in broiler chickens – the extracellular matrix (ECM) receptor interaction signaling pathway
